Structure of Bruton’s tyrosine kinase (BTK) and associated cross-linking signaling pathways
Ibrutinib in B-cell lymphoma: single fighter might be enough?. Chao Xue, et al. Cancer Cell Int. 2020;20:467. PMC7523373, Fig. 1

Structure of Bruton’s tyrosine kinase (BTK) and associated cross-linking signaling pathways. a BTK comprises five structural domains. BTK activation occurs twice during phosphorylation upon the plasma membrane. The first phosphorylation occurs on the Tyr551 site within the kinase domain by the Syk or Src family kinase, which subsequently leads to autophosphorylation of Tyr223 in the SH3 domain, achieving full activation of BTK kinase activity. b BTK activation process and inhibited result of cross-linking pathways by BTK inhibitors. The left figure shows when extracellular antigen bond BCR, BTK can regulate adverse cellular biological processes by activating multiple important pathways, such as NF-kB, MAPK, NFAT, and mTOR pathway. The right figure shows when the BCR pathway is irreversibly inhibited by small-molecule BTK inhibitors, its downstream pathway such as NF-kB, MAPK, and NFAT will also be inhibited, resulting in anti-tumor activity in B cell lymphoma

Possible Homo sapiens genes, matched automatically to the figure's text: TH, BCR, BTK, SYK, LYN, BLNK, MALT1
